MNXR167833: pikromycin synthase

Reaction: 4 oxidized [2Fe-2S]-[ferredoxin] + novamethymycin + 2 H2O = 4 reduced [2Fe-2S]-[ferredoxin] + 10-deoxymethymycin + 2 O2
Not balanced or not checked.
Compounds:
- oxidized [2Fe-2S]-[ferredoxin] (MNXM1089881; rheaG:10000)
- novamethymycin (MNXM146299; chebi:77354), C25H44NO8, charge 1, SMILES C[C@@H]1C[C@H]([NH+](C)C)[C@@H](O)[C@H](O[C@H]2[C@@H](C)C[C@@H](C)C(=O)/C=C/[C@](C)(O)[C@@H]([C@@H](C)O)OC(=O)[C@@H]2C)O1
- H2O (WATER; mnx:WATER), H2O, charge 0, SMILES [H]O[H]
- reduced [2Fe-2S]-[ferredoxin] (MNXM1089882; rheaG:10001)
- 10-deoxymethymycin (MNXM1363803; chebi:63307), C25H44NO6, charge 1, SMILES CC[C@H]1OC(=O)[C@H](C)[C@@H](O[C@@H]2O[C@H](C)C[C@H]([NH+](C)C)[C@H]2O)[C@@H](C)C[C@@H](C)C(=O)/C=C/[C@H]1C
- O2 (MNXM735438; chebi:15379), O2, charge 0, SMILES O=O
EC numbers: 1.14.15.33 (pikromycin synthase)

The same reaction in each source database:
- Rhea 40547: 10-deoxymethymycin + 4 reduced [2Fe-2S]-[ferredoxin] + 2 O2 + 4 H(+) = novamethymycin + 4 oxidized [2Fe-2S]-[ferredoxin] + 2 H2O
